Amlodipine
Mus musculus, Comparative Toxicogenomics Database, MeSH D017311

Interactions in context:
- BDKRB2 results in increased susceptibility to Amlodipine (PMID 10523327)
- Amlodipine inhibits the reaction [SCH 23390 binds to DRD1 protein] (PMID 9533112)
- Amlodipine inhibits the reaction [Raclopride binds to DRD2 protein] (PMID 9533112)

Effects on cell and tissue processes:
- Amlodipine inhibits the reaction [FAS results in increased apoptotic process], in Heart, Granulation Tissue (PMID 17644576)
- Amlodipine results in decreased apoptotic process, in Heart (PMID 17644576)
- Amlodipine results in decreased cell population proliferation, in Aorta, Myocytes, Smooth Muscle (PMID 20951229)
- Amlodipine affects regulation of heart rate, in Heart (PMID 26831068)
- tertiapin inhibits the reaction [Amlodipine affects regulation of heart rate], in Heart (PMID 26831068)
- Amlodipine results in decreased regulation of organ growth, in Aorta (PMID 20951229)
